SB 206553
Homo sapiens, Comparative Toxicogenomics Database, MeSH C094868

SB 206553 results in increased expression of protein:
- HTR2C (PMID 18083778)
